MNXR168040: reaction in the MetaNetX namespace

Reaction: 1-O-hexadecyl-2-acetyl-sn-glycero-3-phosphoethanolamine (MNXM146842) + H2O (WATER) = H(+) (MNXM1) + acetate (MNXM26) + 1-O-hexadecyl-sn-glycero-3-phosphoethanolamine (MNXM72696)
Mass and charge balanced.

The same reaction in each source database:
- Rhea 41708: 1-O-hexadecyl-2-acetyl-sn-glycero-3-phosphoethanolamine + H2O = 1-O-hexadecyl-sn-glycero-3-phosphoethanolamine + acetate + H(+)
